ATG16L1: innate immunity interactions
Curated in InnateDB. Organism: Homo sapiens.

- APP physically associates with ATG16L1 (physical association). protein array, PMID 21832049